MNXR116198: R23-RXN.c

Reaction: (S)-oxalosuccinate (MNXM1093495) + NADH (MNXM10) + H(+) (MNXM1) = D-threo-isocitrate (MNXM162) + NAD(+) (MNXM8)
Mass and charge balanced.
Compounds:
- (S)-oxalosuccinate (MNXM1093495; chebi:153066), C6H3O7, charge -3, SMILES O=C([O-])C[C@H](C(=O)[O-])C(=O)C(=O)[O-]
- NADH (MNXM10; chebi:57945), C21H27N7O14P2, charge -2, SMILES NC(=O)C1=CN([C@@H]2O[C@H](COP(=O)([O-])OP(=O)([O-])OC[C@H]3O[C@@H](N4C=NC5=C4N=CN=C5N)[C@H](O)[C@@H]3O)[C@@H](O)[C@H]2O)C=CC1
- H(+) (MNXM1; mnx:PROTON), H, charge 1, SMILES [H+]
- D-threo-isocitrate (MNXM162; chebi:15562), C6H5O7, charge -3, SMILES O=C([O-])C[C@H](C(=O)[O-])[C@@H](O)C(=O)[O-]
- NAD(+) (MNXM8; chebi:57540), C21H26N7O14P2, charge -1, SMILES NC(=O)C1=CC=C[N+]([C@@H]2O[C@H](COP(=O)([O-])OP(=O)([O-])OC[C@H]3O[C@@H](N4C=NC5=C4N=CN=C5N)[C@H](O)[C@@H]3O)[C@@H](O)[C@H]2O)=C1
EC numbers: 1.1.1; 1.1.1.-

The same reaction in each source database:
- MetaCyc R23-RXN: D-threo-isocitrate + NAD+ <= oxalosuccinate + NADH + H+
- ModelSEED rxn20685 (R23-RXN.c): NAD + D-threo-Isocitric acid = NADH + H+ + Oxalosuccinate
